Organism: Homo sapiens
Source: CORUM
Cell line: HEK293 cells
Purification: anti tag coimmunoprecipitation
Reference: PMID 22751931

Subunits (3):
- GIGYF2 (GRB10 interacting GYF protein 2): GRB10-interacting GYF protein 2
- EIF4E2 (eukaryotic translation initiation factor 4E family member 2): Eukaryotic translation initiation factor 4E type 2
- ZNF598 (zinc finger protein 598, E3 ubiquitin ligase): E3 ubiquitin-protein ligase ZNF598

Complex: EIF4E2-GIGYF2-ZNF598 complex
The EIF4E2-GIGYF2-ZNF598 complex functions as a translational repressor and is essential for normal embryonic development in mice. EIF4E2 KO embryos die within a few hours of birth.
Synonyms: m4EHP complex
Functions: embryo development; negative regulation of translation
